indolepyruvate ferredoxin oxidoreductase, alpha subunit
KEGG ortholog K00179
Symbol: iorA
EC: 1.2.7.8

Functional classification
  KEGG Orthology (KO) > Not Included in Pathway or Brite > Unclassified: metabolism > Enzymes with EC numbers
  Enzymes > 1. Oxidoreductases > 1.2  Acting on the aldehyde or oxo group of donors > 1.2.7  With an iron-sulfur protein as acceptor > 1.2.7.8  indolepyruvate ferredoxin oxidoreductase
  Enzymes of 2-oxocarboxylic acid metabolism [br01601.html] > 2-Oxoacid oxidizing enzymes

Cross-references
  COG: COG4231

References
  Siddiqui MA et al. Indolepyruvate ferredoxin oxidoreductase from Pyrococcus sp. KOD1 possesses a mosaic structure showing features of various oxidoreductases. Mol Gen Genet 254:433-9 (1997) PMID:9180697
  Tersteegen A et al. Structures and functions of four anabolic 2-oxoacid oxidoreductases in Methanobacterium thermoautotrophicum. Eur J Biochem 244:862-8 (1997) PMID:9108258
